Protein lipoylation via endogenous pathway in Brucella melitensis biotype 1 (strain ATCC 23456 / CCUG 17765 / NCTC 10094 / 16M)

Class: Protein modification

Sub-pathway: protein N(6)-(lipoyl)lysine from octanoyl-[acyl-carrier-protein]
Step 1 of 2: Octanoyltransferase, gene lipB (BMEII0678), UniProt Q8YC54, EC 2.3.1.181
  octanoyl-[ACP] + L-lysyl-[protein] = N(6)-octanoyl-L-lysyl-[protein] + holo-[ACP] + H(+) [RHEA:17665]
  Location: Cytoplasm
  Evidence for the pathway: by sequence model
Step 2 of 2: Lipoyl synthase, gene lipA (BMEI0859), UniProt P65281, EC 2.8.1.8
  [[Fe-S] cluster scaffold protein carrying a second [4Fe-4S](2+) cluster] + N(6)-octanoyl-L-lysyl-[protein] + 2 oxidized [2Fe-2S]-[ferredoxin] + 2 S-adenosyl-L-methionine + 4 H(+) = [[Fe-S] cluster scaffold protein] + N(6)-[(R)-dihydrolipoyl]-L-lysyl-[protein] + 4 Fe(3+) + 2 hydrogen sulfide + 2 5'-deoxyadenosine + 2 L-methionine + 2 reduced [2Fe-2S]-[ferredoxin] [RHEA:16585]
  Cofactors: [4Fe-4S] cluster
  Location: Cytoplasm
  Function: Catalyzes the radical-mediated insertion of two sulfur atoms into the C-6 and C-8 positions of the octanoyl moiety bound to the lipoyl domains of lipoate-dependent enzymes, thereby converting the octanoylated domains into lipoylated derivatives.
  Evidence for the pathway: by sequence model
